Curated chemical-gene interactions, Comparative Toxicogenomics Database
Organism: Apis mellifera

Interactions in context:
- fipronil inhibits the reaction [the compound binds to and results in increased activity of RDL protein] (PMID 27288983)
- the compound binds to and results in increased activity of RDL protein (PMID 27288983)
- imidacloprid inhibits the reaction [the compound binds to and results in increased activity of RDL protein] (PMID 27288983)

Compound: gamma-Aminobutyric Acid (MeSH D005680)
